Apoo (MGI:MGI:1915566)
GO-CAM causal activity model. Organism: Mus musculus.

Other statements:
- Apoo (located in mitochondrion) [sequence orthology: GO_REF:0000008]